Pathway figure: Diagram summarizing the reviewed mechanisms by which CCR9 induces different aspects of tumor chemoresistance
Paper: CCR9 in cancer: oncogenic role and therapeutic targeting. Zhenbo Tu, et al. J Hematol Oncol. 2016;9:10. PMC4754913, Fig. 2
Automatic matches of the figure's words to Homo sapiens gene names (unchecked): CCR9, PTEN, CTNNB1, MTOR

Caption: Diagram summarizing the reviewed mechanisms by which CCR9 induces different aspects of tumor chemoresistance. The interaction of CCL25/CCR9 can induce tumor chemoresistance via the PI3K-AKT-(GSK-3β/mTOR/NF-κB/β-catenin) and JAK-STAT pathways. The interactions between P-gp, ERM, and F-actin can induce tumor chemoresistance via the CCL25/CCR9 pathway
